Relations of Homo sapiens PIGS in Recon X, through Pathway Commons
Pathway Commons derived these pairs by rule from the database's reactions. Any PMIDs belong to those reactions, and may not test the pair.

PIGS catalyses a step that follows the step catalysed by PIGF [PMID 8463218, 9356492, 9468317, 10727241, 10781593, 11483512 and 3 more]; PIGG [PMID 9356492, 9468317, 10727241, 11483512, 12802054, 15208306 and 1 more]; PIGO [PMID 8463218, 9356492, 9468317, 10727241, 10781593, 11483512 and 3 more]; PIGZ [PMID 9356492, 9468317, 10727241, 11483512, 12802054, 15208306].
PIGS catalyses a step that precedes the step catalysed by PGAP1 [PMID 9356492, 9468317, 10727241, 11483512, 12802054, 14734546 and 1 more].
PIGS is in a complex with GPAA1 [PMID 12802054, 14660601, 14681455, 32156170]; PIGK [PMID 12802054, 14660601, 14681455, 32156170]; PIGT [PMID 12802054, 14660601, 14681455, 32156170]; PIGU [PMID 12802054, 14660601, 14681455, 32156170].